CellML model, repository biosimulations/biosimulations-physiome: heart_hypertrophy_or_deterioration_model

Effect of heart hypertrophy or heart deterioration on heart pumping capability.
Encapsulation grouping component containing all the components in the Heart Hypertrophy or Deterioration Model. The inputs and outputs of the Model must be passed by this component.
HH1A, HH1, and HH2: Calculation of a quantitative value (output of Block HH2) which is a multiplier that is approached asymptotically in response to three factors that cause left ventricular hypertrophy, (1) the arterial pressure (PA), (2) the cardiac output (QAO), and (3) the basic strength of the heart (HSL). The degree of hypertrophy in response to the input factors is controlled by the exponent (Z13) in Block HH2. HH3, HH4, and HH5: Calculation of the actual degree of hypertrophy of the left ventricle (HPL) that results over a period of time in response to arterial pressure (PA), cardiac output (QAO), and basic left ventricular strength (HSL). The value HPL approaches the output value from Block HH2 asymptotically with a time constant equal to the input variable at the side of Block HH4.
HH1A, HH1, and HH2: Calculation of a quantitative value (output of Block HH2) which is a multiplier that is approached asymptotically in response to three factors that cause left ventricular hypertrophy, (1) the arterial pressure (PA), (2) the cardiac output (QAO), and (3) the basic strength of the heart (HSL). The degree of hypertrophy in response to the input factors is controlled by the exponent (Z13) in Block HH2. HH3, HH4, and HH5: Calculation of the actual degree of hypertrophy of the left ventricle (HPL) that results over a period of time in response to arterial pressure (PA), cardiac output (QAO), and basic left ventricular strength (HSL). The value HPL approaches the output value from Block HH2 asymptotically with a time constant equal to the input variable at the side of Block HH4.
HH6A, HH6, HH7, HH8, HH9, and HH10: Calculation of the degree of hypertrophy of the right ventricle (HPR) according to the same scheme as noted above for left ventricular hypertrophy, but with different inputs: pulmonary arterial pressure (PPA), cardiac output (QAO), and basic normal strength of the right heart (HSR).
HH6A, HH6, HH7, HH8, HH9, and HH10: Calculation of the degree of hypertrophy of the right ventricle (HPR) according to the same scheme as noted above for left ventricular hypertrophy, but with different inputs: pulmonary arterial pressure (PPA), cardiac output (QAO), and basic normal strength of the right heart (HSR).

Component left_ventricular_hypertrophy
  values: HPL = HPL_init
  d(HPL)/dtime = ((PA * QAO / (500 * HSL))^Z13 - HPL) / 57600
Component right_ventricular_hypertrophy
  values: HPR = HPR_init
  d(HPR)/dtime = ((PPA * QAO / (75 * HSR))^Z13 - HPR) / 57600
Component heart_deterioration
  values: HMD1 = HMD1_init
  DHM = (POT - 10) * DHDTR
  d(HMD1)/dtime = DHM
  HMD = {1 if HMD1 > 1; otherwise HMD1}